Disease: Scedosporiosis
KEGG disease H02392
Also called: Pseudoallescheriosis
Category: Fungal infectious disease

Scedosporiosis caused by the genus Scedosporium has emerged as a severe infection in both immunocompromised and immunocompetent individuals with a high incidence, ranging from localized to disseminated infections worldwide. Infectious agents are ubiquitous filamentous fungi present in soil, sewage, and polluted waters. Scedosporium apiospermum is the most common agent of scedosporiosis. Infection is acquired through trauma, inhalation and near-drowning.

[Pathogens]
- Scedosporium apiospermum
- Scedosporium spp.

[Drugs]
- Voriconazole

[Classification]
- Human diseases in ICD-11 classification > 01 Certain infectious or parasitic diseases > Mycoses > 1F2H  Scedosporiosis
- Genome-based classification of infectious diseases > Fungal infections (mycosis) > Infections caused by ascomycetes

[Comment]
- Eumycetoma [DS:H02385] is a chronic subcutaneous infection characterized by the production of grains, whereas scedosporiosis includes all other infections caused by Scedosporium apiospermum.

[Cross-references]
- ICD-11: 1F2H

[References]
- Cortez KJ et al. Infections caused by Scedosporium spp. Clin Microbiol Rev 21:157-97 (2008) doi:10.1128/CMR.00039-07
- Luplertlop N. Pseudallescheria/Scedosporium complex species: From saprobic to pathogenic fungus. J Mycol Med 28:249-256 (2018) doi:10.1016/j.mycmed.2018.02.015
- Jayamohan Y and Ribes JA. Pseudallescheriasis: a summary of patients from 1980-2003 in a tertiary care center. Arch Pathol Lab Med 130:1843-6 (2006) doi:10.1043/1543-2165(2006)130[1843:PASOPF]2.0.CO;2
